Organisms with evidence: Papaver somniferum
Source: PlantCyc 17.0

Reaction steps:
1. S-adenosyl-L-methionine + (R)-reticuline => (R)-laudanine + S-adenosyl-L-homocysteine + H+ (EC 2.1.1.291)
   enzyme: (R,S)-reticuline 7-O-methyltransferase [Papaver somniferum], gene not recorded; evidence: PMID 14675446. Note: The enzyme is a homodimer. It methylates (S)- and (R)-reticuline with equal efficiency.
2. S-adenosyl-L-methionine + (S)-reticuline => H+ + (S)-laudanine + S-adenosyl-L-homocysteine (EC 2.1.1.291)
   enzyme: (R,S)-reticuline 7-O-methyltransferase [Papaver somniferum], gene not recorded; evidence: PMID 14675446. Note: The enzyme is a homodimer. It methylates (S)- and (R)-reticuline with equal efficiency.

Pathway name: laudanine biosynthesis

Identifier: PWY-5471
Pathway class: Isoquinoline and Benzylisoquinoline Alkaloid Biosynthesis
Linked pathways: (R)-reticuline -> morphine biosynthesis; (S)-reticuline -> (S)-reticuline biosynthesis I
Expected taxonomic range: Magnoliopsida
References: PMID 14675446

Summary:
In addition to serve as a key intermediate for the biosynthesis of the well known medicinal alkaloids berberine, sanguinarine, codeine and morphine, (S)- or (R)-reticuline can also be converted to laudanine in a single step reaction. Laudanine is a natural product of opium.
